Pathway figure: mTOR controls metabolism
Paper: Aging and energetics’ ‘Top 40’ future research opportunities 2010-2013. David B. Allison, et al. F1000Res. 2014;3:219. PMC4197746, F2
Text mining of the figure suggests these Homo sapiens genes: MLST8, ULK1, ATG14, CAD, PDK1, IGF2
Text mining of the figure suggests these Mus musculus genes: Mlst8, ac, Mtor, Ulk1, Atg14, Cad, Pdk1, Rictor, Imp1, Igf2

Caption: Mammalian TOR complex 1 (mTORC1) promotes anabolic processes, such as the biosynthesis of proteins, nucleotides and lipids, and inhibits catabolic processes such as autophagy. Aa | mTORC1 phosphorylates (P) the hydrophobic motif (Thr389) in ribosomal S6 kinase (S6K), thereby activating it to subsequently phosphorylate ribosomal protein S6 at the sites indicated to promote ribosome biogenesis. mTORC1 also phosphorylates eIF4E-binding protein (4E-BP) at multiple sites to inhibit it. Inhibition of 4E-BP stimulates translation initiation, especially of 5′ oligopyrimidine tract (termed a 5′ TOP) and pyrimidine-rich translational element (PRTE) containing mRNAs. Ab | mTORC1 stimulates nucleotide and lipid synthesis. mTORC1 promotes the gene expression of key enzymes in the pentose phosphate pathway (PPP), at least in part by activating sterol regulatory element-binding proteins (SREBPs). mTORC1 also stimulates CAD (Gln-dependent carbamoyl-phosphate synthase, Asp carbamoyltransferase, dihydroorotase) by S6K-mediated phosphorylation at Ser1859, which leads to CAD activation and the stimulation of de novo pyrimidine synthesis. Furthermore, mTORC1 promotes lipogenic gene expression by activating S6K or by inhibiting the nuclear translocation of LIPIN1, both of which activate the transcription factor SREBP. Ac | mTORC1 inhibits autophagy by phosphorylating UNC-51-like kinase 1 (ULK1) at Ser758 and ATG14 at multiple sites. During mTORC1 inhibition, AMPK phosphorylates ULK1 at Ser317, and thereby activates ULK1, which phosphorylates Beclin 1 in the vacuolar protein sorting 34 (VPS34)–Beclin 1–ATG14 complex to initiate autophagy. mTORC1 also inhibits autophagy indirectly by blocking lysosome biogenesis, by phosphorylating and inhibiting the nuclear translocation of transcription factor EB (TFEB). B | mTORC2 co-translationally phosphorylates AKT at Thr450 to prevent its ubiquitylation and degradation. mTORC2 also post-translationally phosphorylates ATK at Ser473 to promote lipogenic gene expression by activation of SREBP1c. Moreover, mTORC2 co-translationally phosphorylates IGF2 mRNA-binding protein 1 (IMP1) at Ser181, which stimulates insulin-like growth factor 2 (IGF2) production. The activity of proteins shown in green is promoted by mTOR. The activity of proteins shown in red is inhibited by mTOR. Phosphorylation depicted in yellow is an activation signal and phosphorylation depicted in red is an inhibitory signal. Dashed arrows represent translocation of the protein. mLST8, mammalian lethal with SEC thirteen 8; PDK, phosphoinositide-dependent kinase 1; RAPTOR, regulatory-associated protein of mTOR; RICTOR, rapamycin-insensitive companion of mTOR; SIN1, SAPK-interacting 1.This figure has been reproduced with kind permission from Shimobayashi M, Hall M. Making new contacts: the mTOR network in metabolism and signalling crosstalk. Nature Reviews Molecular Cell Biology 2014;15:155–162.
